(2S)-2-aminobutanoate + L-glutamate + ATP = gamma-L-glutamyl-(2S)-2-aminobutanoate + ADP + phosphate + H(+)
Rhea reaction RHEA:72067

Left side:
- (2S)-2-aminobutanoate [L-α-aminobutyrate zwitterion]: CHEBI:74359; formula C4H9NO2, charge 0; SMILES CC[C@H]([NH3+])C(=O)[O-]
- L-glutamate [L-glutamate(1−)]: CHEBI:29985; formula C5H8NO4, charge -1; SMILES [NH3+][C@@H](CCC(=O)[O-])C(=O)[O-]
- ATP [ATP(4−)]: CHEBI:30616; formula C10H12N5O13P3, charge -4; SMILES Nc1ncnc2c1ncn2[C@@H]1O[C@H](COP(=O)([O-])OP(=O)([O-])OP(=O)([O-])[O-])[C@@H](O)[C@H]1O
Right side:
- gamma-L-glutamyl-(2S)-2-aminobutanoate [γ-L-glutamyl-(2S)-2-aminobutanoate]: CHEBI:189406; formula C9H15N2O5, charge -1; SMILES CC[C@H](NC(=O)CC[C@H]([NH3+])C(=O)[O-])C(=O)[O-]
- ADP [ADP(3−)]: CHEBI:456216; formula C10H12N5O10P2, charge -3; SMILES Nc1ncnc2c1ncn2[C@@H]1O[C@H](COP(=O)([O-])OP(=O)([O-])[O-])[C@@H](O)[C@H]1O
- phosphate [hydrogenphosphate]: CHEBI:43474; formula HO4P, charge -2; SMILES O=P([O-])([O-])O
- H(+) [hydron]: CHEBI:15378; formula H, charge 1; SMILES [H+]
Reaction SMILES (left to right): CC[C@H]([NH3+])C(=O)[O-].[NH3+][C@@H](CCC(=O)[O-])C(=O)[O-].NC1=NC=NC2=C1N=CN2[C@@H]1O[C@H](COP(=O)([O-])OP(=O)([O-])OP(=O)([O-])[O-])[C@@H](O)[C@H]1O>>CC[C@H](NC(=O)CC[C@H]([NH3+])C(=O)[O-])C(=O)[O-].NC1=NC=NC2=C1N=CN2[C@@H]1O[C@H](COP(=O)([O-])OP(=O)([O-])[O-])[C@@H](O)[C@H]1O.O=P([O-])([O-])O.[H+]
Status: approved, chemically balanced.
Cross-references: MetaCyc RXN-20400; KEGG R10993

Enzymes curated in Swiss-Prot (4 proteins, 4 organisms):
- Homo sapiens (Human): GCLC, Glutamate--cysteine ligase catalytic subunit (P48506; physiological direction left-to-right; experimental; PMID:9675072)
- Mus musculus (Mouse): Gclc, Glutamate--cysteine ligase catalytic subunit (P97494; physiological direction left-to-right; experimental; PMID:16608839)
- Drosophila melanogaster (Fruit fly): Gclc, Glutamate--cysteine ligase (Q9W3K5; by similarity)
- Rattus norvegicus (Rat): Gclc, Glutamate--cysteine ligase catalytic subunit (P19468; by similarity)

Literature: PMID:9675072, PMID:16608839
